CAZyme families that share one substrate:

GH17 (EC 3.2.1.175)
GH1 (EC 3.2.1.175)
GH79 (EC 3.2.1.128)
GH1 (EC 3.2.1.117)
GH1 (EC 3.2.1.118)
GH1 (EC 3.2.1.119)
GH1 (EC 3.2.1.147)
GH1 (EC 3.2.1.182)
GH3 (EC 3.2.1.186)

Together, these records describe CAZyme families acting on plant glycoside.